10-carboxy-13-deoxydaunorubicin (cpd32203) in ModelSEED biochemistry

formula C28H31NO11, charge 0, mass 557.553; SMILES CC[C@@]1(O)C[C@H](O[C@H]2C[C@H]([NH3+])[C@H](O)[C@H](C)O2)C2=C(C(=O)c3c(c(O)c4c(OC)cccc4c3O)C2=O)C1C(=O)[O-]; InChIKey RGCZVVLTSRURAA-WPHYHGIVSA-N

MetaCyc CPD-15740

Formed in:
- S-Adenosyl-L-methionine + 10-carboxy-3-deoxycarminomycin <=> S-Adenosyl-homocysteine + H+ + 10-carboxy-13-deoxydaunorubicin (rxn41391, EC 2.1.1.292)
Consumed in:
- H+ + Methanol + 10-carboxy-13-deoxydaunorubicin => H2O + 4-O-methylrhodomycin D (rxn41360)